3-carboxy-4-methyl-5-propyl-2-furanpropanoate(out) + a dicarboxylate(in) = 3-carboxy-4-methyl-5-propyl-2-furanpropanoate(in) + a dicarboxylate(out)
Rhea reaction RHEA:75995

Left side:
- 3-carboxy-4-methyl-5-propyl-2-furanpropanoate [3-carboxy-4-methyl-5-propyl-2-furanpropionate(2−)] (outside): CHEBI:194524; formula C12H14O5, charge -2; SMILES CCCc1oc(CCC(=O)[O-])c(C(=O)[O-])c1C
- a dicarboxylate [dicarboxylic acid dianion] (inside): CHEBI:28965; formula C2O4R, charge -2; SMILES O=C([O-])*C(=O)[O-]
Right side:
- 3-carboxy-4-methyl-5-propyl-2-furanpropanoate [3-carboxy-4-methyl-5-propyl-2-furanpropionate(2−)] (inside): CHEBI:194524; formula C12H14O5, charge -2; SMILES CCCc1oc(CCC(=O)[O-])c(C(=O)[O-])c1C
- a dicarboxylate [dicarboxylic acid dianion] (outside): CHEBI:28965; formula C2O4R, charge -2; SMILES O=C([O-])*C(=O)[O-]
Reaction SMILES (left to right): CCCC1=C(C)C(C(=O)[O-])=C(CCC(=O)[O-])O1.O=C([O-])*C(=O)[O-]>>CCCC1=C(C)C(C(=O)[O-])=C(CCC(=O)[O-])O1.O=C([O-])*C(=O)[O-]
Status: approved, transport across a membrane, chemically balanced.

Enzymes curated in Swiss-Prot (14 proteins, 8 organisms):
- Homo sapiens (Human): SLC22A6, Solute carrier family 22 member 6 (Q4U2R8; experimental; PMID:14675047); SLC22A8, Organic anion transporter 3 (Q8TCC7; experimental; PMID:14675047)
- Macaca fascicularis (Crab-eating macaque) (Cynomolgus monkey): SLC22A8, Organic anion transporter 3 (Q4W8A2; by similarity); SLC22A6, Solute carrier family 22 member 6 (Q4W8A3; experimental; PMID:15846473)
- Rattus norvegicus (Rat): Slc22a6, Solute carrier family 22 member 6 (O35956; experimental; PMID:14675047); Slc22a8, Organic anion transporter 3 (Q9R1U7; experimental; PMID:14675047)
- Bos taurus (Bovine): SLC22A6, Solute carrier family 22 member 6 (Q864Z3; by similarity)
- Mus musculus (Mouse): Slc22a8, Organic anion transporter 3 (O88909; by similarity); Slc22a6, Solute carrier family 22 member 6 (Q8VC69; by similarity)
- Oryctolagus cuniculus (Rabbit): SLC22A8, Organic anion transporter 3 (Q8HY24; by similarity); SLC22A6, Solute carrier family 22 member 6 (Q9TSY7; by similarity)
- Pongo abelii (Sumatran orangutan) (Pongo pygmaeus abelii): SLC22A8, Organic anion transporter 3 (Q5R9C4; by similarity)
- Sus scrofa (Pig): SLC22A8, Organic anion transporter 3 (Q70BM6; by similarity); SLC22A6, Solute carrier family 22 member 6 (Q8MK48; by similarity)

Literature: PMID:14675047, PMID:15846473
